Pathway: hydrogen sulfide biosynthesis
Organism: Caulobacter vibrioides (strain ATCC 19089 / CIP 103742 / CB 15) (Caulobacter crescentus)

Class: Sulfur metabolism

Sub-pathway: sulfite from sulfate
Step 1 of 3: Sulfate adenylyltransferase subunit 2, gene cysD (CC_1483), UniProt Q9A881, EC 2.7.7.4
  sulfate + ATP + H(+) = adenosine 5'-phosphosulfate + diphosphate [RHEA:18133]
  Function: With CysN forms the ATP sulfurylase (ATPS) that catalyzes the adenylation of sulfate producing adenosine 5'-phosphosulfate (APS) and diphosphate, the first enzymatic step in sulfur assimilation pathway. APS synthesis involves the formation of a high-energy phosphoric-sulfuric acid anhydride bond driven by GTP hydrolysis by CysN coupled to ATP hydrolysis by CysD.
  Evidence for the pathway: by sequence model
